Pathway figure: The diagram of mechanisms
Paper: Stem Cell-Derived Exosomes Prevent Aging-Induced Cardiac Dysfunction through a Novel Exosome/lncRNA MALAT1/NF-κB/TNF-α Signaling Pathway. Bao Zhu, et al. Oxid Med Cell Longev. 2019;2019:9739258. PMC6476062, F7
Possible Homo sapiens genes, matched automatically to the figure's text: IKBKG, SOD1, SOD2, CHUK, SOD3, TNF, IKBKB

Caption: The diagram of mechanisms. The protective effects exerted by exosomes against aging-induced cardiac dysfunction are mediated through the novel exosome/lncRNA MALAT1/NF-κB/TNF-α signaling pathway.
